Reaction: hexadecanoate + H(+) + sn-glycerol 3-phosphate = 1-hexadecanoyl-sn-glycero-3-phosphate + H2O
Mass and charge balanced.

The same reaction in each source database:
- BiGG: Glycerol 3-phosphate + H+ + Hexadecanoate (n-C16:0) = 1-hexadecanoyl-sn-glycerol 3-phosphate + H2O H2O
- Rhea: 1-hexadecanoyl-sn-glycero-3-phosphate + H2O = sn-glycerol 3-phosphate + hexadecanoate + H(+)
- VMH: Water + 1-hexadecanoyl-sn-glycerol 3-phosphate => h + Hexadecanoate (n-C16:0) + Glycerol 3-phosphate

Names: Lysophospholipase L1 (2-acylglycerophosphotidate, n-C16:0) (periplasm); lysophospholipase
EC numbers: 3.1.1.5 (lysophospholipase)
Source identifiers: BiGG LPLIPAL1A160pp, Rhea 49092, VMH LPLIPAL1A160
MetaNetX MNXR145464
